IPI1 (SGD:S000001127)
GO-CAM causal activity model. Organism: Saccharomyces cerevisiae S288C.

Annotated activities:
- IPI1 has chromatin binding [direct assay: PMID 22421151]
- IPI1 acts in rRNA processing [mutant phenotype: PMID 14759368]
- IPI1 acts in pre-replicative complex assembly involved in nuclear cell cycle DNA replication [mutant phenotype: PMID 22421151]
- IPI1 acts in regulation of DNA-templated DNA replication initiation [mutant phenotype: PMID 22421151]
- IPI1 acts in maturation of LSU-rRNA from tricistronic rRNA transcript (SSU-rRNA, 5.8S rRNA, LSU-rRNA) [mutant phenotype: PMID 12089522]
- IPI1 acts in ribosomal large subunit assembly [mutant phenotype: PMID 15528184]
Other statements:
- IPI1 (located in cytosol) [direct assay: PMID 22932476]
- IPI1 (located in nucleoplasm) [direct assay: PMID 15528184]
- IPI1 (located in nucleus) [high throughput direct assay: PMID 14562095]
- IPI1 (part of rixosome complex) [direct assay: PMID 14759368]